2-(beta-D-Glucosyl)-sn-glycerol (cpd08376) in ModelSEED biochemistry

formula C9H18O8, charge 0, mass 254.0; SMILES OCC(CO)O[C@@H]1O[C@H](CO)[C@@H](O)[C@H](O)[C@H]1O; InChIKey AQTKXCPRNZDOJU-SYHAXYEDSA-N

Synonyms: 2-O-(beta-D-glucopyranosyl)-glycerol

KEGG C11546; MetaCyc 2-BETA-D-GLUCOSYL-SN-GLYCEROL; BiGG glcglyc

Formed in:
- H2O + 2-(beta-D-Glucosyl)-sn-glycerol 3-phosphate => Phosphate + 2-(beta-D-Glucosyl)-sn-glycerol (rxn04038, EC 3.1.3.69)
- H2O [inside] + ATP [inside] + 2-(beta-D-Glucosyl)-sn-glycerol [outside] => ADP [inside] + Phosphate [inside] + H+ [inside] + 2-(beta-D-Glucosyl)-sn-glycerol [inside] (rxn05194)